iSynCJ816: genome-scale metabolic model of Synechocystis sp. PCC 6803
A model in the BiGG Models knowledgebase.

The model has 1044 reactions, 928 metabolites and 816 genes. Metabolites by compartment: cytosol 768, periplasm 53, extracellular space 53, thylakoid 29, peroxisome/glyoxysome 9, cytochrome complex 9, lysosome 7.
The model file names no subsystems; reactions are grouped by the subsystem or pathway that their identifiers have in BiGG, VMH, KEGG or MetaCyc, so a group may be only a fragment of its pathway.

Subsystems (reactions, genes):
- Reactions with no subsystem: 154, 208
- Cofactor and Prosthetic Group Biosynthesis: 78, 74
- Transport: 69, 148
- Cell Envelope Biosynthesis: 67, 31
- Extracellular exchange: 49, 0
- Transport, Outer Membrane Porin: 45, 9
- Nucleotide Salvage Pathway: 38, 30
- Arginine and proline metabolism: 32, 26
- Transport, Inner Membrane: 29, 40
- Fatty acid biosynthesis: 26, 9
- Glycerophospholipid metabolism: 25, 7
- Glycolysis / Gluconeogenesis: 24, 32
- Alternate Carbon Metabolism: 23, 20
- Galactolipids metabolism: 23, 2
- Purine and Pyrimidine Biosynthesis: 21, 22
- Porphyrin and chlorophyll metabolism: 19, 19
- tRNA charging: 19, 22
- Inorganic Ion Transport and Metabolism: 17, 50
- Tyrosine, Tryptophan, and Phenylalanine Metabolism: 16, 18
- Folate Metabolism: 13, 10
- Threonine and Lysine Metabolism: 13, 13
- Pentose phosphate pathway: 13, 15
- Valine, leucine, and isoleucine metabolism: 12, 9
- Carotenoid biosynthesis: 11, 6
- Histidine metabolism: 10, 11
- Sulfolipid Biosynthesis: 10, 2
- Oxidative Phosphorylation: 9, 21
- Cysteine Metabolism: 7, 10
- Membrane Lipid Metabolism: 7, 10
- Methionine Metabolism: 6, 3
- Glyoxylate and dicarboxylate metabolism: 6, 9
- Citric Acid Cycle: 6, 7
- Pyruvate metabolism: 6, 5
- Ubiquinone and other pterpenoids biosynthesis: 6, 4
- Glycine and Serine Metabolism: 5, 5
- Lipopolysaccharide Biosynthesis / Recycling: 5, 5
- Biomass and maintenance functions: 4, 0
- Alanine and Aspartate Metabolism: 4, 6
- Intracellular source/sink: 4, 0
- Nucleotides: 3, 3
- Glutamate metabolism: 3, 6
- Amino Acid Metabolism: 3, 3
- Glyoxylate Metabolism: 3, 6
- Fructose and mannose metabolism: 3, 5
- Methylglyoxal Metabolism: 3, 4
- Pyrimidine metabolism: 3, 4
- Starch and sucrose metabolism: 3, 3
- Vitamins and Cofactor Biosynthesis: 3, 2
- Terpenoid backbone biosynthesis: 3, 2
- Intracellular demand: 3, 0
- Nitrogen metabolism: 2, 2
- Glycerolipid metabolism: 2, 2
- Glycogen and sucrose metabolism: 2, 2
- Amino acid metabolism: Valine, Leucine and Isoleucine biosynthesis: 2, 1
- Glutathione metabolism: 2, 3
- Photosynthesis: 2, 8
- Calvin cycle/Pentose phosphate pathway: 2, 3
- NAD Metabolism: 2, 2
- Transport, Outer Membrane: 2, 0
- Anaplerotic Reactions: 2, 2
- Transport, Peroxisomal: 2, 0
- Cofactor and Prosthetic Group Biosynthesis, Porphyrin and Chlorophyll Metabolism: 2, 2
- Tyrosine metabolism: 2, 2
- Riboflavin metabolism: 2, 2
- Cofactor biosynthesis: Vitamin B12: 2, 4
- Heme Degradation: 2, 3
- cyanophycin metabolism: 2, 2
- Steroid biosynthesis: 2, 1
- Polyprenyl Metabolism: 2, 1
- Thiamine metabolism: 2, 3
- Gluconeogenesis: 2, 2
- Purine metabolism: 2, 2
- Folate biosynthesis: 2, 2
- Other: 1, 0
- Sulfur Cysteine and methionine metabolism: 1, 1
- Nucleotide sugars metabolism: 1, 2
- Amino acid metabolism: Proline and Arginine metabolism: 1, 2
- CoA Biosynthesis: 1, 1
- Pyruvate metabolism/TCA Reactions: 1, 1
- Photorespiration/Glyoxylate Degredation: 1, 1
- Plastoquinol biosynthesis: 1, 1
- Transport, Glycosomal: 1, 0
- Transport, glyoxysome: 1, 0
- Transport, ABC system: 1, 5
- Phylloquinone biosynthesis: 1, 1
- Transport, Lysosomal: 1, 1
- Sterol Metabolism: 1, 1
- PHB byosynthesis: 1, 1
- Aminosugar metabolism: 1, 1
- Terpenoid Biosynthesis: 1, 1
- Carbohydrates and related molecules: 1, 1
- beta-Alanine metabolism: 1, 1
- Central Metabolism: 1, 1
- Urea cycle/amino group metabolism: 1, 1
- Glycine, serine and threonine metabolism: 1, 1
- ROS Detoxification: 1, 1
- Tryptophan metabolism: 1, 1
- Tetrahydrobiopterin: 1, 1
- Galactoglycerolipid metabolism: 1, 1
- Peptidoglycan biosynthesis: 1, 1
- Hydrogen production: 1, 5
- TCA cycle: 1, 1
- Cholesterol metabolism: 1, 1
- Inositol phosphate metabolism: 1, 2
- Vitamin B6 metabolism: 1, 1
- Phenylalanine metabolism: 1, 1
- Pyridoxine Metabolism: 1, 1

Biomass reaction Autotrophic Biomass Growth: 0.000223 10-Formyltetrahydrofolate [cytosol] + 0.000223 5-Methyltetrahydrofolate [cytosol] + 0.000279 Acetyl-CoA [cytosol] + 0.000223 Adenosylcobalamin [cytosol] + 0.39075 L-Alanine [cytosol] + 0.000223 S-Adenosyl-L-methionine [cytosol] + 0.23195 L-Arginine [cytosol] + 0.18658 L-Asparagine [cytosol] + 0.23149 L-Aspartate [cytosol] + 53.4862 ATP C10H12N5O13P3 [cytosol] + 0.00026324 Alpha-Tocopherol [cytosol] + 1.4478e-05 Beta-Tocopherol [cytosol] + 0.004512 Calcium [cytosol] + 0.0034222 Beta-Carotene [cytosol] + 0.021191 Chlorophyll a [cytosol] + 0.000223 Chorismate [cytosol] + 0.0001675 Coenzyme A [cytosol] + 0.0030293 Co2+ [cytosol] + 0.1241 CTP C9H12N3O14P3 [cytosol] + 0.003008 Copper [cytosol] + 0.045834 L-Cysteine [cytosol] + 0.026311 DATP C10H12N5O12P3 [cytosol] + 0.024022 DCTP C9H12N3O13P3 [cytosol] + 0.020767 Digalactosyl-diacylglycerol(n-C16) [cytosol] + 0.0015338 Digalactosyl-diacylglycerol(n-C16 1) [cytosol] + 0.0003552 Digalactosyl-diacylglycerol(n-C18 0) [cytosol] + 0.00046418 Digalactosyl-diacylglycerol(n-C18 1) [cytosol] + 0.00046418 Digalactosyl-diacylglycerol(n-C18 1) [cytosol] + 0.0053017 Digalactosyl-diacylglycerol(n-C18 2) [cytosol] + 0.011532 Digalactosyl-diacylglycerol(n-C18 3) [cytosol] + 0.00015136 Digalactosyl-diacylglycerol(n-C18 3) [cytosol] + 0.00062563 Digalactosyl-diacylglycerol(n-C18 4) [cytosol] + 0.024092 DGTP C10H12N5O13P3 [cytosol] + 0.00022376 Delta-Tocopherol [cytosol] + 0.026402 DTTP C10H13N2O14P3 [cytosol] + 0.025228 Peptidoglycan [periplasm] + 0.0025182 Echinenone [cytosol] + 0.0002233 Flavin adenine dinucleotide oxidized [cytosol] + 0.006816 Fe2+ [cytosol] + 0.006816 Iron (Fe3+) [cytosol] + 0.0016142 Gamma-Carotene [cytosol] + 0.25602 L-Glutamine [cytosol] + 0.27871 L-Glutamate [cytosol] + 0.33982 Glycine [cytosol] + 0.21031 Glycogen C6H10O5 [cytosol] + 0.000223 Reduced glutathione [cytosol] + 1.4478e-05 Gamma-Tocopherol [cytosol] + 0.13259 GTP C10H12N5O14P3 [cytosol] + 48.7499 H2O [cytosol] + 0.000223 Heme A C49H55FeN4O6 [cytosol] + 0.000223 Heme O C49H56FeN4O5 [cytosol] + 0.085649 L-Histidine [cytosol] + 0.28889 L-Isoleucine [cytosol] + 0.1692 Potassium [cytosol] + 0.52501 L-Leucine [cytosol] + 0.025228 Lipid A Disaccharide [cytosol] + 0.1926 L-Lysine [cytosol] + 3.1267e-05 Malonyl CoA C24H33N7O19P3S [cytosol] + 0.090279 L-Methionine [cytosol] + 0.0075733 Magnesium [cytosol] + 0.030329 1,2-Diacyl-3-beta-D-galactosyl-sn-glycerol (n-C16) [cytosol] + 0.0017653 1,2-Diacyl-3-beta-D-galactosyl-sn-glycerol (n-C16 1) [cytosol] + 7.8137e-05 1,2-Diacyl-3-beta-D-galactosyl-sn-glycerol (n-C18 0) [cytosol] + 0.00072349 1,2-Diacyl-3-beta-D-galactosyl-sn-glycerol (n-C18 1) [cytosol] + 0.00072349 1,2-Diacyl-3-beta-D-galactosyl-sn-glycerol (n-C18 1) [cytosol] + 0.0096572 1,2-Diacyl-3-beta-D-galactosyl-sn-glycerol (n-C18 2) [cytosol] + 0.014397 1,2-Diacyl-3-beta-D-galactosyl-sn-glycerol (n-C18 3) [cytosol] + 7.2349e-05 1,2-Diacyl-3-beta-D-galactosyl-sn-glycerol (n-C18 3) [cytosol] + 0.00043409 1,2-Diacyl-3-beta-D-galactosyl-sn-glycerol (n-C18 4) [cytosol] + 0.0002233 5,10-Methylenetetrahydrofolate [cytosol] + 0.003029 Manganese [cytosol] + 0.0030293 Molybdate [cytosol] + 0.003787 Sodium [cytosol] + 0.0017867 Nicotinamide adenine dinucleotide [cytosol] + 4.4667e-05 Nicotinamide adenine dinucleotide - reduced [cytosol] + 0.00011167 Nicotinamide adenine dinucleotide phosphate [cytosol] + 0.000335 Nicotinamide adenine dinucleotide phosphate - reduced [cytosol] + 0.01136 Ammonium [cytosol] + 0.0079965 Phosphatidylglycerol (dihexadecanoyl, n-C16:0) [cytosol] + 0.00013632 Phosphatidylglycerol (dihexadec-9-enoyl, n-C16:1) [cytosol] + 0.00027416 Phosphatidylglycerol (dioctadecanoyl, n-C18:0) [cytosol] + 0.00051025 Phosphatidylglycerol (dioctadec-9-enoyl, n-C18 1) [cytosol] + 0.00051025 Phosphatidylglycerol (dioctadec-11-enoyl, n-C18:1) [cytosol] + 0.0051823 Phosphatidylglycerol (dioctadec-9-12-dienoyl, n-C18 2) [cytosol] + 1e-06 Phosphatidylglycerol (dioctadec-6-9-12-trienoyl, n-C18 3) [cytosol] + 0.0012947 Phosphatidylglycerol (dioctadec-9-12-15-trienoyl, n-C18 3) [cytosol] + 1e-06 Phosphatidylglycerol (dioctadec-6-9-12-15-tetraenoyl, n-C18 4) [cytosol] + 0.18473 L-Phenylalanine [cytosol] + 0.00022333 Protoheme C34H30FeN4O4 [cytosol] + 0.0016444 Phylloquinone [cytosol] + 0.23611 L-Proline [cytosol] + 0.03327 Putrescine [cytosol] + 0.00022333 Riboflavin C17H20N4O6 [cytosol] + 0.26713 L-Serine [cytosol] + 0.003787 Sulfate [cytosol] + 0.0067443 Spermidine [cytosol] + 0.023887 Sulfoquinovosyldiacylglycerol (n-C16 0) [cytosol] + 0.0027596 Sulfoquinovosyldiacylglycerol (n-C16 1) [cytosol] + 0.00052434 Sulfoquinovosyldiacylglycerol (n-C18 0) [cytosol] + 0.0030684 Sulfoquinovosyldiacylglycerol (n-C18 1) [cytosol] + 0.0030684 Sulfoquinovosyldiacylglycerol (n-C18 1) [cytosol] + 0.0081564 Sulfoquinovosyldiacylglycerol (n-C18 2) [cytosol] + 0.00025246 Sulfoquinovosyldiacylglycerol (n-C18 3) [cytosol] + 0.00034956 Sulfoquinovosyldiacylglycerol (n-C18 3) [cytosol] + 1e-06 Sulfoquinovosyldiacylglycerol (n-C18 4) [cytosol] + 9.8267e-05 Succinyl-CoA [cytosol] + 0.00022333 5,6,7,8-Tetrahydrofolate [cytosol] + 0.25278 L-Threonine [cytosol] + 0.071297 L-Tryptophan [cytosol] + 0.13426 L-Tyrosine [cytosol] + 5.353e-05 Undecaprenyl diphosphate [cytosol] + 0.13735 UTP C9H11N2O15P3 [cytosol] + 0.31019 L-Valine [cytosol] + 0.0029056 Zeaxanthin [cytosol] + 0.003008 Zinc [cytosol] => 53.35 ADP C10H12N5O10P2 [cytosol] + 53.35 H+ [cytosol] + 53.3462 Phosphate [cytosol] + 0.63107 Diphosphate [cytosol]

Biomass reaction Mixotrophic Biomass Growth: 0.000223 10-Formyltetrahydrofolate [cytosol] + 0.000223 5-Methyltetrahydrofolate [cytosol] + 0.000279 Acetyl-CoA [cytosol] + 0.000223 Adenosylcobalamin [cytosol] + 0.39075 L-Alanine [cytosol] + 0.000223 S-Adenosyl-L-methionine [cytosol] + 0.23195 L-Arginine [cytosol] + 0.18658 L-Asparagine [cytosol] + 0.23149 L-Aspartate [cytosol] + 38.5262 ATP C10H12N5O13P3 [cytosol] + 0.00026324 Alpha-Tocopherol [cytosol] + 1.4478e-05 Beta-Tocopherol [cytosol] + 0.004512 Calcium [cytosol] + 0.0034222 Beta-Carotene [cytosol] + 0.021191 Chlorophyll a [cytosol] + 0.000223 Chorismate [cytosol] + 0.0001675 Coenzyme A [cytosol] + 0.0030293 Co2+ [cytosol] + 0.1241 CTP C9H12N3O14P3 [cytosol] + 0.003008 Copper [cytosol] + 0.045834 L-Cysteine [cytosol] + 0.026311 DATP C10H12N5O12P3 [cytosol] + 0.024022 DCTP C9H12N3O13P3 [cytosol] + 0.020767 Digalactosyl-diacylglycerol(n-C16) [cytosol] + 0.0015338 Digalactosyl-diacylglycerol(n-C16 1) [cytosol] + 0.0003552 Digalactosyl-diacylglycerol(n-C18 0) [cytosol] + 0.00046418 Digalactosyl-diacylglycerol(n-C18 1) [cytosol] + 0.00046418 Digalactosyl-diacylglycerol(n-C18 1) [cytosol] + 0.0053017 Digalactosyl-diacylglycerol(n-C18 2) [cytosol] + 0.011532 Digalactosyl-diacylglycerol(n-C18 3) [cytosol] + 0.00015136 Digalactosyl-diacylglycerol(n-C18 3) [cytosol] + 0.00062563 Digalactosyl-diacylglycerol(n-C18 4) [cytosol] + 0.024092 DGTP C10H12N5O13P3 [cytosol] + 0.00022376 Delta-Tocopherol [cytosol] + 0.026402 DTTP C10H13N2O14P3 [cytosol] + 0.025228 Peptidoglycan [periplasm] + 0.0025182 Echinenone [cytosol] + 0.0002233 Flavin adenine dinucleotide oxidized [cytosol] + 0.006816 Fe2+ [cytosol] + 0.006816 Iron (Fe3+) [cytosol] + 0.0016142 Gamma-Carotene [cytosol] + 0.25602 L-Glutamine [cytosol] + 0.27871 L-Glutamate [cytosol] + 0.33982 Glycine [cytosol] + 0.000223 Reduced glutathione [cytosol] + 1.4478e-05 Gamma-Tocopherol [cytosol] + 0.13259 GTP C10H12N5O14P3 [cytosol] + 33.7899 H2O [cytosol] + 0.000223 Heme A C49H55FeN4O6 [cytosol] + 0.000223 Heme O C49H56FeN4O5 [cytosol] + 0.085649 L-Histidine [cytosol] + 0.28889 L-Isoleucine [cytosol] + 0.1692 Potassium [cytosol] + 0.52501 L-Leucine [cytosol] + 0.025228 Lipid A Disaccharide [cytosol] + 0.1926 L-Lysine [cytosol] + 3.1267e-05 Malonyl CoA C24H33N7O19P3S [cytosol] + 0.090279 L-Methionine [cytosol] + 0.0075733 Magnesium [cytosol] + 0.030329 1,2-Diacyl-3-beta-D-galactosyl-sn-glycerol (n-C16) [cytosol] + 0.0017653 1,2-Diacyl-3-beta-D-galactosyl-sn-glycerol (n-C16 1) [cytosol] + 7.8137e-05 1,2-Diacyl-3-beta-D-galactosyl-sn-glycerol (n-C18 0) [cytosol] + 0.00072349 1,2-Diacyl-3-beta-D-galactosyl-sn-glycerol (n-C18 1) [cytosol] + 0.00072349 1,2-Diacyl-3-beta-D-galactosyl-sn-glycerol (n-C18 1) [cytosol] + 0.0096572 1,2-Diacyl-3-beta-D-galactosyl-sn-glycerol (n-C18 2) [cytosol] + 0.014397 1,2-Diacyl-3-beta-D-galactosyl-sn-glycerol (n-C18 3) [cytosol] + 7.2349e-05 1,2-Diacyl-3-beta-D-galactosyl-sn-glycerol (n-C18 3) [cytosol] + 0.00043409 1,2-Diacyl-3-beta-D-galactosyl-sn-glycerol (n-C18 4) [cytosol] + 0.0002233 5,10-Methylenetetrahydrofolate [cytosol] + 0.003029 Manganese [cytosol] + 0.0030293 Molybdate [cytosol] + 0.003787 Sodium [cytosol] + 0.0017867 Nicotinamide adenine dinucleotide [cytosol] + 4.4667e-05 Nicotinamide adenine dinucleotide - reduced [cytosol] + 0.00011167 Nicotinamide adenine dinucleotide phosphate [cytosol] + 0.000335 Nicotinamide adenine dinucleotide phosphate - reduced [cytosol] + 0.01136 Ammonium [cytosol] + 0.0079965 Phosphatidylglycerol (dihexadecanoyl, n-C16:0) [cytosol] + 0.00013632 Phosphatidylglycerol (dihexadec-9-enoyl, n-C16:1) [cytosol] + 0.00027416 Phosphatidylglycerol (dioctadecanoyl, n-C18:0) [cytosol] + 0.00051025 Phosphatidylglycerol (dioctadec-9-enoyl, n-C18 1) [cytosol] + 0.00051025 Phosphatidylglycerol (dioctadec-11-enoyl, n-C18:1) [cytosol] + 0.0051823 Phosphatidylglycerol (dioctadec-9-12-dienoyl, n-C18 2) [cytosol] + 1e-06 Phosphatidylglycerol (dioctadec-6-9-12-trienoyl, n-C18 3) [cytosol] + 0.0012947 Phosphatidylglycerol (dioctadec-9-12-15-trienoyl, n-C18 3) [cytosol] + 1e-06 Phosphatidylglycerol (dioctadec-6-9-12-15-tetraenoyl, n-C18 4) [cytosol] + 0.18473 L-Phenylalanine [cytosol] + 0.00022333 Protoheme C34H30FeN4O4 [cytosol] + 0.0016444 Phylloquinone [cytosol] + 0.23611 L-Proline [cytosol] + 0.03327 Putrescine [cytosol] + 0.00022333 Riboflavin C17H20N4O6 [cytosol] + 0.26713 L-Serine [cytosol] + 0.003787 Sulfate [cytosol] + 0.0067443 Spermidine [cytosol] + 0.023887 Sulfoquinovosyldiacylglycerol (n-C16 0) [cytosol] + 0.0027596 Sulfoquinovosyldiacylglycerol (n-C16 1) [cytosol] + 0.00052434 Sulfoquinovosyldiacylglycerol (n-C18 0) [cytosol] + 0.0030684 Sulfoquinovosyldiacylglycerol (n-C18 1) [cytosol] + 0.0030684 Sulfoquinovosyldiacylglycerol (n-C18 1) [cytosol] + 0.0081564 Sulfoquinovosyldiacylglycerol (n-C18 2) [cytosol] + 0.00025246 Sulfoquinovosyldiacylglycerol (n-C18 3) [cytosol] + 0.00034956 Sulfoquinovosyldiacylglycerol (n-C18 3) [cytosol] + 1e-06 Sulfoquinovosyldiacylglycerol (n-C18 4) [cytosol] + 9.8267e-05 Succinyl-CoA [cytosol] + 0.00022333 5,6,7,8-Tetrahydrofolate [cytosol] + 0.25278 L-Threonine [cytosol] + 0.071297 L-Tryptophan [cytosol] + 0.13426 L-Tyrosine [cytosol] + 5.353e-05 Undecaprenyl diphosphate [cytosol] + 0.13735 UTP C9H11N2O15P3 [cytosol] + 0.31019 L-Valine [cytosol] + 0.0029056 Zeaxanthin [cytosol] + 0.003008 Zinc [cytosol] => 38.39 ADP C10H12N5O10P2 [cytosol] + 38.39 H+ [cytosol] + 38.3862 Phosphate [cytosol] + 0.63107 Diphosphate [cytosol]